Drug: Osilodrostat (USAN/INN)
KEGG drug D11061

Properties
* Formula: C13H10FN3
* Exact mass: 227.0859
* Mol weight: 227.24

Efficacy
* Antihypertensive, Steroid 11-beta-hydroxylase inhibitor

Targets
* CYP11B2

Pathways of the targets
* Steroid hormone biosynthesis (hsa00140)
* Aldosterone synthesis and secretion (hsa04925)

Metabolism
* Enzyme: CYP3A4, CYP2B6, CYP2D6, UGT

Class
* Metabolizing enzyme substrate
* DG02919  CYP2B6 substrate
* DG01644  CYP2D6 substrate
* DG01633  CYP3A/CYP3A4 substrate
* DG02913  CYP3A4 substrate
* DG02924  UGT substrate

Classification
* Anatomical Therapeutic Chemical (ATC) classification > H SYSTEMIC HORMONAL PREPARATIONS, EXCL. SEX HORMONES AND INSULINS > H02 CORTICOSTEROIDS FOR SYSTEMIC USE > H02C ANTIADRENAL PREPARATIONS > H02CA Anticorticosteroids > H02CA02 Osilodrostat
* Drug groups > Metabolizing enzyme substrate > DG02919  CYP2B6 substrate > DG02839  Osilodrostat
* Drug groups > Metabolizing enzyme substrate > DG01644  CYP2D6 substrate > DG02839  Osilodrostat
* Drug groups > Metabolizing enzyme substrate > DG01633  CYP3A/CYP3A4 substrate > DG02913  CYP3A4 substrate > DG02839  Osilodrostat
* Drug groups > Metabolizing enzyme substrate > DG02924  UGT substrate > DG02839  Osilodrostat
* Target-based classification of drugs > Enzymes > Oxidoreductases (EC1) > Cytochrome P450 > CYP11B2
* Drug metabolizing enzymes and transporters [br08309.html] > Drug metabolizing enzymes

Comment
* Treatment of Cushing's syndrome
* ATC code: H02CA02
* Chemical structure group: DG02839
* Product (DG02839): D11062<JP/US>

Cross-references
* CAS: 928134-65-0
* PubChem: 363669774
* PDB-CCD: YSY[PDBj]
